Organism: Homo sapiens

Regulation collected from pathway and interaction resources:
- PRKCI (Protein kinase C iota type) acts on [this gene product] [HPRD, PhosphoPoint; PMID 10934474]
- RAPGEF1 (Rap guanine nucleotide exchange factor 1) activates [this gene product] [HPRD, KEGG, Wang; PMID 11309621]
- Signalling regulators without a cited paper, each activates [this gene product]: CBL, CRKL, SH2B2, SORBS1 [Wang]; CRK [KEGG, Wang]; RASGRF2 [KEGG]
- FOXP3 (Forkhead box protein P3) regulates transcription of [this gene product] [HTRIdb; PMID 20554955]
- Binding partners, no direction known: CDC42BPG [Lit-BM-17, SPIKE; PMID 15194684, 17145710]; CDC42EP2 [HPRD, Lit-BM-17; PMID 10490598]; CDC42EP3 [HPRD, Lit-BM-17; PMID 10490598]; COPB1 [HPRD, SPIKE; PMID 12134073, 16713569]; GOPC [HINT, HPRD, Lit-BM-17; PMID 11162552]; PARD6B [HINT, HPRD, HuRI, Lit-BM-17; PMID 10934474, 11162552]; TRIP10 [HPRD, KEGG, Lit-BM-17, Wang; PMID 12242347]; WASL [HPRD, Lit-BM-17; PMID 12456725]

Intercellular roles and location: intracellular, plasma membrane

Target: RHOQ
Identifier: P17081
Protein name: Rho-related GTP-binding protein RhoQ